aldh1l2 (ZFIN:ZDB-GENE-100426-6)
Organism: Danio rerio
Type: Gene Ontology causal activity model

Other statements:
- aldh1l2 (located in mitochondrion) [sequence similarity: PMID 25549576]